Iron-sulfur cluster biosynthesis in Buchnera aphidicola subsp. Baizongia pistaciae (strain Bp)

Class: Cofactor biosynthesis

Member: Cysteine desulfurase IscS, gene iscS (bbp_544), UniProt Q89A19, EC 2.8.1.7
  (sulfur carrier)-H + L-cysteine = (sulfur carrier)-SH + L-alanine [RHEA:43892]
  Cofactors: pyridoxal 5'-phosphate
  Location: Cytoplasm
  Function: Master enzyme that delivers sulfur to a number of partners involved in Fe-S cluster assembly, tRNA modification or cofactor biosynthesis. Catalyzes the removal of elemental sulfur atoms from cysteine to produce alanine. Functions as a sulfur delivery protein for Fe-S cluster synthesis onto IscU, an Fe-S scaffold assembly protein, as well as other S acceptor proteins.
  Evidence for the pathway: by sequence model
